MNXR100232: Alpha-glucuronidase, de-branching xylan

Reaction: D-glucuronate (MNXM1105765) + Xylotetraose (MNXM741119) = Xylan (4 backbone units, 1 glcur side chain) (MNXM146654) + H2O (WATER)
Not balanced or not checked.

The same reaction in each source database:
- BiGG GLCURS1 (Alpha-glucuronidase, de-branching xylan): D-Glucuronate + Xylotetraose = H2O H2O + Xylan (4 backbone units, 1 glcur side chain)
